EC 1.3.99.29: phytoene desaturase (zeta-carotene-forming) (BRENDA)
Reaction: 15-cis-phytoene + 2 acceptor = all-trans-zeta-carotene + 2 reduced acceptor
Class: Oxidoreductases > Acting on the CH-CH group of donors > With unknown physiological acceptors
Synonyms: 4-step phytoene desaturase, bacterial-type phytoene desaturase, crtI-type phytoene desaturase, Crtla, glr0867, PDS, phytoene desaturase
MetaCyc pathways: neurosporene biosynthesis
KEGG pathways: Biosynthesis of secondary metabolites; Carotenoid biosynthesis

Steiger, S.; Jackisch, Y.; Sandmann, G. Carotenoid biosynthesis in Gloeobacter violaceus PCC4721 involves a single crtI-type phytoene desaturase instead of typical cyanobacterial enzymes (2005), Arch. Microbiol., 184, 207-214.
Organisms: Gloeobacter violaceus
Protein: PCC4721
Natural substrates and products: all-trans-phytoene + acceptor -> all-trans-lycopene + reduced acceptor (the enzyme is involved in carotenoid biosynthesis)
Substrates and products: all-trans-phytoene + acceptor -> all-trans-lycopene + reduced acceptor
Function: physiological function (the enzyme is involved in carotenoid biosynthesis)
Cloning: expression in Escherichia coli
Names used: 4-step phytoene desaturase; bacterial-type phytoene desaturase; crtI-type phytoene desaturase

Iniesta, A.A.; Cervantes, M.; Murillo, F.J. Cooperation of two carotene desaturases in the production of lycopene in Myxococcus xanthus (2007), FEBS J., 274, 4306-4314.
Organisms: Myxococcus xanthus
Reaction and mechanism: 15-cis-phytoene + 2 acceptor = all-trans-zeta-carotene + 2 reduced acceptor (overall reaction)
Natural substrates and products: 15-cis-phytoene + 2 acceptor -> all-trans-zeta-carotene + 2 reduced acceptor (involved in carotenoid biosynthesis)
Substrates and products: 15-cis-phytoene + 2 acceptor -> all-trans-zeta-carotene + 2 reduced acceptor; 15-cis-phytoene + acceptor -> all-trans-phytofluene + reduced acceptor; all-trans-phytofluene + acceptor -> all-trans-zeta-carotene + reduced acceptor; in vitro Crtla also catalyzes the converion of cis-zeta-carotene into neurosporene. No activity with trans-neurosporene
Function: malfunction (Crtla deletion mutant, absence of CrtIa blocks the synthesis of colored carotenoids, indicating an early role in carotenogenesis)
Cloning: expression in Escherichia coli
Names used: Crtla

Tsuchiya, T.; Takaichi, S.; Misawa, N.; Maoka, T.; Miyashita, H.; Mimuro, M. The cyanobacterium Gloeobacter violaceus PCC 7421 uses bacterial-type phytoene desaturase in carotenoid biosynthesis (2005), FEBS Lett., 579, 2125-2129.
Organisms: Gloeobacter violaceus
Protein: pds (Q7NM99) (PCC 7421)
Function: physiological function (the enzyme is involved in the biosynthesis of carotenoids)
Cloning: when glr0867 is expressed in Escherichia coli, lycopene accumulates as the major pigment, and intermediates (asymmetric-zeta-carotene and neurosporene) are also detected
Names used: glr0867

Li, M.; Gan, Z.; Cui, Y.; Shi, C.; Shi, X. Structure and function characterization of the phytoene desaturase related to the lutein biosynthesis in Chlorella protothecoides CS-41 (2013), Mol. Biol. Rep., 40, 3351-3361.
Organisms: Auxenochlorella protothecoides, Auxenochlorella protothecoides CS-41
Protein: PDS1 (G8Z936) (gene pds) [Auxenochlorella protothecoides, Auxenochlorella protothecoides CS-41]
Natural substrates and products: 15-cis-phytoene + acceptor -> all-trans-phytofluene + reduced acceptor [Auxenochlorella protothecoides, Auxenochlorella protothecoides CS-41]; all-trans-phytofluene + acceptor -> all-trans-zeta-carotene + reduced acceptor [Auxenochlorella protothecoides, Auxenochlorella protothecoides CS-41]
Function: amino acid residue 144 is crutial to the activity of the PDS enzyme [Auxenochlorella protothecoides]
Variants: N144D (random and site-directed mutagenesis, inactive mutant) [Auxenochlorella protothecoides]
Subunits: x * 61000, recombinant enzyme, SDS-PAGE [Auxenochlorella protothecoides]
Molecular weight: 61000 Da (x * 61000, recombinant enzyme, SDS-PAGE) [Auxenochlorella protothecoides]
Cloning: gene pds, DNA and amino acid sequence determination and analysis, phylogenetic analysis, functional expression in Escherichia coli strain JM109 or BL21(DE3), subcloning in Escherichia coli strain DH5alpha [Auxenochlorella protothecoides]
Names used: PDS [Auxenochlorella protothecoides]; phytoene desaturase [Auxenochlorella protothecoides]

Liu, J.; Zhong, Y.; Sun, Z.; Huang, J.; Sandmann, G.; Chen, F. One amino acid substitution in phytoene desaturase makes Chlorella zofingiensis resistant to norflurazon and enhances the biosynthesis of astaxanthin (2010), Planta, 232, 61-67.
Organisms: Chromochloris zofingiensis, Chromochloris zofingiensis ATCC 30412
Protein: pds (A6N8C1) [Chromochloris zofingiensis, Chromochloris zofingiensis ATCC 30412]
Natural substrates and products: 15-cis-phytoene + acceptor -> all-trans-phytofluene + reduced acceptor [Chromochloris zofingiensis, Chromochloris zofingiensis ATCC 30412]; all-trans-phytofluene + acceptor -> all-trans-zeta-carotene + reduced acceptor [Chromochloris zofingiensis, Chromochloris zofingiensis ATCC 30412]
Substrates and products: 15-cis-phytoene + decyl plastoquinone -> all-trans-phytofluene + decyl plastoquinol [Chromochloris zofingiensis, Chromochloris zofingiensis ATCC 30412]; all-trans-phytofluene + decyl plastoquinone -> all-trans-zeta-carotene + decyl plastoquinol [Chromochloris zofingiensis, Chromochloris zofingiensis ATCC 30412]
Cofactors: decyl-plastoquinone [Chromochloris zofingiensis]
Inhibitors (-): 4-chloro-5-(methylamino)-2-[3-(trifluoromethyl)phenyl]pyridazin-3(2H)-one [Chromochloris zofingiensis]
Specific activity: 0.00032 µmol/min/mg (recombinant mutant L516R, cell extracts of transformed Escherichia coli, pH 7.2, 28°C) [Chromochloris zofingiensis]; 0.0004 µmol/min/mg (recombinant wild-type enzyme, cell extracts of transformed Escherichia coli, pH 7.2, 28°C) [Chromochloris zofingiensis]; 0.00053 µmol/min/mg (recombinant mutant L516F, cell extracts of transformed Escherichia coli, pH 7.2, 28°C) [Chromochloris zofingiensis]
Function: metabolism (carotenoid profiles of wild-type and mutant E17 strains, overview) [Chromochloris zofingiensis]
Variants: L516F (naturally occuring mutant strain E17, the mutant enzyme is insensitive, with 31fold higher resistane compared to the wild-tpe enzyme, to inhibition by norflurazon.The mutant also shows higher catalytic efficiency than the wild-type enzyme. Induced by high-light irradiation or glucose, E17 produces 44 or 36% more astaxanthin than the wild-type when cultured in media without norflurazon) [Chromochloris zofingiensis]; L516R (the mutant show reduced enzyme activity compared to the wild-type enzyme) [Chromochloris zofingiensis]
pH optimum: 7.2 (assay at) [Chromochloris zofingiensis]
Temperature optimum: 28 °C (assay at) [Chromochloris zofingiensis]
Cloning: gene pds, DNA and amino acid sequence determination and analysis of wild-type and mutant E17, expression of wild-type and mutants in Escherichia coli [Chromochloris zofingiensis]

Tran, P.; Sharifi, M.; Poddar, S.; Dent, R.; Niyogi, K. Intragenic enhancers and suppressors of phytoene desaturase mutations in Chlamydomonas reinhardtii (2012), PLoS ONE, 7, e42196.
Organisms: Chlamydomonas reinhardtii, Chlamydomonas reinhardtii 4A+
Protein: PDS (Q6J213) (gene pds) [Chlamydomonas reinhardtii, Chlamydomonas reinhardtii 4A+]
Natural substrates and products: all-trans-phytofluene + acceptor -> all-trans-zeta-carotene + reduced acceptor [Chlamydomonas reinhardtii, Chlamydomonas reinhardtii 4A+]; the enzyme also forms 7,9,9'-tricis-neurosporene from 9,9'-dicis-zeta-carotene [Chlamydomonas reinhardtii, Chlamydomonas reinhardtii 4A+]
Inhibitors (-): norflurazon (a bleaching herbicide that specifically inhibits PDS activity and carotenoid biosynthesis) [Chlamydomonas reinhardtii]
Function: malfunction (the light-sensitive, phytoene-accumulating mutant, pds1-1, isolated in Chlamydomonas reinhardtii, is leaky for PDS activity. It shows decreased accumulation of downstream colored carotenoids. The pds1-2 and pds1-3 allele products completely lack PDS activity, the null mutants accumulate only phytoene and no other carotenoids. All three phytoene-accumulating mutants exhibit lower growth rates and reduced plating efficiency compared to wild-type cells and white phytoene synthase mutants) [Chlamydomonas reinhardtii]; metabolism (the enzyme catalyzes the second step in carotenoid biosynthesis, the conversion of phytoene to zeta-carotene) [Chlamydomonas reinhardtii]; intragenic suppressors binding analysis and computational structure prediction of PDS, overview [Chlamydomonas reinhardtii]
Variants: E143K (naturally occcuring mutation, mutation pds1-1) [Chlamydomonas reinhardtii]; L64F/E143K (site-directed mutagenesis, mutation pds1-5, with in-frame deletion of PSY residues 7-14) [Chlamydomonas reinhardtii]; L64P (site-directed mutagenesis, mutation pds1-4, with in-frame deletion of PSY residues 7-14) [Chlamydomonas reinhardtii]; L64P/E143K (site-directed mutagenesis, mutation pds1-2, with in-frame deletion of PSY residues 7-14) [Chlamydomonas reinhardtii]; L64P/K90M/E143K (site-directed mutagenesis, mutation pds1-6, with in-frame deletion of PSY residues 7-14) [Chlamydomonas reinhardtii]; the naturally occuring pds1-1 allele shows a mutant with reduced enzyme activity and growth defects, isolation of pds1-2 as an intragenic enhancer of pds1-1, the pds1-2 and pds1-3 allele products completely lack PDS activity, pds1-3 is a null allele derived from DNA insertional mutagenesis. The null mutants accumulate only phytoene and no other carotenoids. All three phytoene-accumulating mutants exhibit lower growth rates and reduced plating efficiency compared to wild-type cells and white phytoene synthase mutants. DNA insertional mutagenesis, phenotypes, detailed overview [Chlamydomonas reinhardtii]
Temperature optimum: 25 °C (assay at) [Chlamydomonas reinhardtii]
Cloning: gene pds, DNA and amino acid sequence determination and analysis, sequence comarisons [Chlamydomonas reinhardtii]
Names used: PDS [Chlamydomonas reinhardtii]; phytoene desaturase [Chlamydomonas reinhardtii]

Liu, J.; Gerken, H.; Huang, J.; Chen, F. Engineering of an endogenous phytoene desaturase gene as a dominant selectable marker for Chlamydomonas reinhardtii transformation and enhanced biosynthesis of carotenoids (2013), Process Biochem., 48, 788-795.
Organisms: Chlamydomonas reinhardtii, Chlamydomonas reinhardtii CC-1618
Protein: PDS (Q6J213) [Chlamydomonas reinhardtii, Chlamydomonas reinhardtii CC-1618]
Natural substrates and products: 15-cis-phytoene + acceptor -> all-trans-phytofluene + reduced acceptor [Chlamydomonas reinhardtii, Chlamydomonas reinhardtii CC-1618]; all-trans-phytofluene + acceptor -> all-trans-zeta-carotene + reduced acceptor [Chlamydomonas reinhardtii, Chlamydomonas reinhardtii CC-1618]
Substrates and products: 15-cis-phytoene + decyl plastoquinone -> all-trans-phytofluene + decyl plastoquinol [Chlamydomonas reinhardtii, Chlamydomonas reinhardtii CC-1618]; all-trans-phytofluene + decyl plastoquinone -> all-trans-zeta-carotene + decyl plastoquinol [Chlamydomonas reinhardtii, Chlamydomonas reinhardtii CC-1618]
Cofactors: decyl-plastoquinone [Chlamydomonas reinhardtii]
Inhibitors (-): 4-chloro-5-(methylamino)-2-[3-(trifluoromethyl)phenyl]pyridazin-3(2H)-one [Chlamydomonas reinhardtii]
Function: expression of mutant CrPDS-L505F enhances the accumulation of carotenoids, overview [Chlamydomonas reinhardtii]
Variants: L505F (site-directed mutagenesis, the mutation enhances enzyme desaturation activity by 29% compared to the wild-type enzyme, L505F exhibits a 27.7fold higher resistance to the herbicide norflurazon) [Chlamydomonas reinhardtii]; possibility of engineering the carotenogenic pathway for improved carotenoid production in microalgae, overview [Chlamydomonas reinhardtii]
pH optimum: 7.2 (assay at) [Chlamydomonas reinhardtii]
Temperature optimum: 28 °C (assay at) [Chlamydomonas reinhardtii]
Cloning: gene pds, DNA and amino acid sequence determination and analysis, sequence comparisons and phylogenetic tree, expression of wild-type and mutant enzymes in Escherichia coli strains JM109 and BL21(DE3), quantitative real time PCR expression assay [Chlamydomonas reinhardtii]
Application: analysis (the engineered endogenous CrPDS L505F mutant is a dominant selectable marker for Chlamydomonas reinhardtii and possibly for other green algae) [Chlamydomonas reinhardtii]
Names used: PDS [Chlamydomonas reinhardtii]; phytoene desaturase [Chlamydomonas reinhardtii]

Venskutonyte, R.; Koh, A.; Stenstroem, O.; Khan, M.T.; Lundqvist, A.; Akke, M.; Baeckhed, F.; Lindkvist-Petersson, K. Structural characterization of the microbial enzyme urocanate reductase mediating imidazole propionate production (2021), Nat. Commun., 12, 1347 .
Organisms: Shewanella oneidensis